NGEF: innate immunity interactions
Curated in InnateDB. Organism: Homo sapiens.

RHOB interacts with NGEF (physical association). two hybrid, PMID 19637314